Curated chemical-gene interactions, Comparative Toxicogenomics Database
Organism: Mus musculus

The compound results in increased expression of protein:
- Col2a1, Sox9, Sqstm1 (PMID 34536393)

The compound results in increased phosphorylation of protein:
- Eif4ebp1, Mtor, Rps6kb1 (PMID 34536393)

The compound results in decreased expression of protein:
- Becn1 (PMID 34536393)

Interactions in context:
- the compound inhibits the reaction [Sodium Fluoride results in increased expression of BECN1 protein] (PMID 34536393)
- the compound inhibits the reaction [Sodium Fluoride results in decreased expression of COL2A1 mRNA] (PMID 34536393)
- the compound inhibits the reaction [Sodium Fluoride results in decreased expression of COL2A1 protein] (PMID 34536393)
- the compound inhibits the reaction [Cadmium Chloride results in increased expression of CTSK protein] (PMID 35843418)
- the compound inhibits the reaction [Sodium Fluoride results in decreased phosphorylation of EIF4EBP1 protein] (PMID 34536393)
- the compound inhibits the reaction [cypermethrin results in decreased expression of MMP9 protein] (PMID 37011868)
- the compound inhibits the reaction [Cadmium Chloride results in decreased phosphorylation of MTOR protein] (PMID 35843418)
- the compound inhibits the reaction [nuciferine inhibits the reaction [lipopolysaccharide, E coli O55-B5 results in increased phosphorylation of MTOR protein]] (PMID 37734199)
- the compound inhibits the reaction [Sodium Fluoride results in decreased phosphorylation of MTOR protein] (PMID 34536393)
- the compound inhibits the reaction [Cadmium Chloride results in decreased phosphorylation of RPS6KB1 protein] (PMID 35843418)
- the compound inhibits the reaction [Sodium Fluoride results in decreased phosphorylation of RPS6KB1 protein] (PMID 34536393)
- the compound inhibits the reaction [Sodium Fluoride results in decreased expression of SOX9 mRNA] (PMID 34536393)
- the compound inhibits the reaction [Sodium Fluoride results in decreased expression of SOX9 protein] (PMID 34536393)
- the compound inhibits the reaction [Cadmium Chloride results in decreased expression of SQSTM1 mRNA] (PMID 35843418)
- the compound inhibits the reaction [Sodium Fluoride results in decreased expression of SQSTM1 protein] (PMID 34536393)
- the compound inhibits the reaction [Cadmium Chloride results in increased expression of TNFRSF11A mRNA] (PMID 35843418)
- the compound inhibits the reaction [Cadmium Chloride results in increased expression of TNFRSF11A protein] (PMID 35843418)

Effects on cell and tissue processes:
- the compound inhibits the reaction [Cadmium Chloride results in increased autophagosome assembly], in Macrophages, Cell Line, Tumor (PMID 35843418)
- the compound inhibits the reaction [cypermethrin results in decreased cell population proliferation], in Endometrium (PMID 37011868)
- the compound inhibits the reaction [cypermethrin results in decreased embryo implantation], in Embryo, Mammalian (PMID 37011868)
- the compound inhibits the reaction [nuciferine inhibits the reaction [lipopolysaccharide, E coli O55-B5 results in increased leukocyte migration involved in inflammatory response]], in Uterus (PMID 37734199)
- the compound inhibits the reaction [Cadmium Chloride results in increased positive regulation of osteoclast differentiation], in Macrophages, Cell Line, Tumor (PMID 35843418)
- the compound inhibits the reaction [Sodium Fluoride results in increased protein lipidation], in Chondrocytes, Cell Line, Tumor (PMID 34536393)
- the compound results in decreased protein lipidation, in Chondrocytes, Cell Line, Tumor (PMID 34536393)

Compound: 4,6-dimorpholino-N-(4-nitrophenyl)-1,3,5-triazin-2-amine (MeSH C577756)
